Organism: Lentinula edodes (Shiitake mushroom) (Lentinus edodes)

Member: Methyltransferase/ribosomally synthesized cyclic peptide lentinulin A precursor ledMA, gene ledMA, UniProt A0A1Q3EPD6, EC 2.1.1.-
  Function: Fusion protein of the methyltransferase ledM and the lentinulin A core peptide; part of the gene cluster that mediates the biosynthesis of lentinulin A, a highly methylated cyclic dodecapeptide with nematodicidal activity (PubMed:31117659, PubMed:33574430). Lentinulin A derives from the C-terminus of the ledMA protein, and it is the ledMA protein that methylates its own C-terminus using S-adenosyl methionine (SAM) (PubMed:31117659, PubMed:33574430). The C-terminus is subsequently cleaved off and macrocyclized by the prolyloligopeptidase ledP to give the final product (PubMed:33574430).
  Evidence for the pathway: experimental (PMID:33574430)
Member: Prolyl oligopeptidase ledP, gene ledP, UniProt A0A1Q3EPF5, EC 3.4.21.26
  Hydrolysis of Pro-|-Xaa >> Ala-|-Xaa in oligopeptides. PMID:33574430
  Evidence for the pathway: experimental (PMID:33574430)

Pathway: Mycotoxin biosynthesis in Lentinula edodes (Shiitake mushroom) (Lentinus edodes).
